SLC19A1 (Homo sapiens): relations recorded in Comparative Toxicogenomics Database
Pathway Commons computed the links between genes from records about chemicals. Many just mean that two genes share a chemical or a treatment in the cited papers.

SLC19A1 catalyses a step that precedes the step catalysed by ALDH1L1 [PMID 16627483, 16750224, 16900951]; AOX1 [PMID 20444863, 25078587]; FPGS [PMID 1409616, 7852378, 8662720, 10347183, 10777604, 11375437 and 4 more]; MTHFR [PMID 15753437, 16750224, 16900951, 19391036, 20532609, 20547447 and 1 more]; MTR [PMID 7852378, 8968736, 8968737, 9013615, 10347183, 11375437 and 3 more]; NAT1 [PMID 15627487, 16750224, 16900951]; TCN2 [PMID 15753437, 25078587].
SLC19A1 changes the state of ALB [PMID 16750224, 16900951, 17029005, 17325736, 25078587, 27605418]; AR [PMID 25078587, 25752796]; AVP [PMID 3176582, 25078587]; CASP3 [PMID 16750224, 16900951, 17325736, 18483502, 23836430, 25078587 and 3 more]; CASP7 [PMID 18483502, 24967384, 25078587]; CASP9 [PMID 16750224, 16900951, 17325736, 27113042]; CCL2 [PMID 25078587, 27605418]; CHEK1 [PMID 22484375, 25078587]; CREB1 [PMID 25078587, 25575725]; CXCL8 [PMID 19100307, 25078587, 27605418]; DHFR [PMID 25078587, 34953855]; E2F1 [PMID 22484375, 25078587]; FOLR1 [PMID 16750224, 16900951, 17325736, 21879757]; FOLR2 [PMID 16750224, 16900951, 17325736, 21879757]; IFNG [PMID 16321374, 25078587]; IGF1R [PMID 16728583, 16750224, 16900951, 17325736]; IL10 [PMID 16750224, 16900951, 17325736, 26974319]; IL13 [PMID 25078587, 27605418]; IL1B [PMID 16750224, 16900951, 17325736, 24444433, 25078587, 26974319 and 3 more]; IL2 [PMID 16321374, 25078587]; IL6 [PMID 16321374, 19727391, 24444433, 25078587, 27605418]; KAT2B [PMID 22484375, 25078587]; MMP2 [PMID 16750224, 16900951, 17325736, 21349824]; MMP3 [PMID 16750224, 16900951, 17325736, 21349824]; MMP9 [PMID 16750224, 16900951, 17325736, 21349824].
SLC19A1 changes the state of PARP1 [PMID 16728583, 16750224, 16900951, 17286800, 17325736, 24967384 and 2 more]; PGR [PMID 25078587, 25752796]; PTK2 [PMID 16750224, 16900951, 17325736, 23219837, 25841994, 31447676]; RB1 [PMID 22484375, 25078587]; RELA [PMID 16750224, 16900951, 17325736, 26056802]; SOD2 [PMID 25078587, 25575725]; SP1 [PMID 16728583, 16750224, 16900951, 17325736]; TNF [PMID 16321374, 16750224, 16900951, 17325736, 19727391, 25078587 and 3 more]; TNFRSF11B [PMID 15593184, 25078587]; TP53 [PMID 16750224, 16900951, 17325736, 26056802].
SLC19A1 controls production of folic acid [PMID 17325736].
SLC19A1 has its expression controlled by CYP3A4 [PMID 33884520]; PIK3CA [PMID 20453058].
SLC19A1 is affected by 17beta-estradiol [PMID 23019147, 31614463]; 2-palmitoylglycerol [PMID 37199045]; 4,4'-diisothiocyano-trans-stilbene-2,2'-disulfonic acid; 4-Acetamido-4'-isothiocyanostilbene-2,2'-disulphonic acid; 5-aza-2'-deoxycytidine [PMID 11509559]; 5-formyltetrahydrofolic acid [PMID 21879757]; 5-methyltetrahydrofolic acid; ARV-825 [PMID 26051217]; Arsenic [PMID 25304211]; Copper [PMID 20971185]; Delta(9)-tetrahydrocannabinol [PMID 19616087]; FR900359 [PMID 37730182]; ICI D1694 [PMID 21879757]; N(alpha)-methyl-L-tryptophan [PMID 31054353]; Nicotine [PMID 19616087]; Pemetrexed [PMID 21879757]; Resveratrol [PMID 23557933]; Selenium [PMID 19244175]; Vitamin E [PMID 19244175]; acrylamide [PMID 32763439]; aflatoxin B1 [PMID 30157460]; all-trans-retinoic acid [PMID 23724009, 33167477]; aristolochic acid A [PMID 33212167]; atenolol [PMID 19616087]; atrazine [PMID 22378314, 31315571].
SLC19A1 is affected by benzo[a]pyrene [PMID 27901495]; birabresib [PMID 26051217]; bisphenol A [PMID 29275510, 33376534]; caffeine [PMID 35688186]; carbamazepine [PMID 24752500]; cisplatin [PMID 27392435]; cobalt dichloride [PMID 19320972]; copper(II) sulfate [PMID 19549813]; coumarin [PMID 35688186]; diazinon [PMID 22964155]; diclofenac [PMID 24752500]; dioxygen [PMID 26516004]; doxorubicin [PMID 29803840]; ethanol [PMID 19616087]; ethyl methanesulfonate [PMID 23649840]; folic acid [PMID 17311948, 17616776, 18499665, 18623116, 20465997, 25629700 and 2 more]; formaldehyde [PMID 23649840]; genistein [PMID 23019147]; hydrogen peroxide [PMID 20044591]; indometacin; irinotecan [PMID 18927307]; methotrexate [PMID 23838799, 24736981, 25078587]; methyl methanesulfonate [PMID 23649840]; ozone [PMID 35430440]; paracetamol [PMID 29067470].
SLC19A1 is affected by potassium chromate [PMID 22714537]; trichostatin A [PMID 28542535]; urethane [PMID 28818685]; valproic acid [PMID 29154799].